Organism: Arabidopsis thaliana
Source: PlantGSEA

Genes (25):
4CL1, 4CL2, 4CL3, 4CL5, ABC4, ACOS5, APG1, AT1G20480, AT3G11950, AT3G24200, AT4G05160, AT5G36160, AT5G57300, COQ3, ECHID, EDS16, G-TMT, HPT1, HST, ICS2, MENG, PDS1, PPT1, TAT7, VTE1

Ubiquinone and other terpenoid-quinone biosynthesis

Set: KEGG_UBIQUINONE_AND_OTHER_TERPENOID-QUINONE_BIOSYNTHESIS
NA
Authors: Liming Lai and Xijin Ge
Collection: KEGG
